Ortholog: cag pathogenicity island protein 9
KEGG ortholog K12094
Symbol: cag9

Pathways
- Epithelial cell signaling in Helicobacter pylori infection (map05120)

Modules
- Helicobacter pylori pathogenicity signature, cagA pathogenicity island (M00564)

Functional classification
- KEGG Orthology (KO) > Brite Hierarchies > Protein families: signaling and cellular processes > Secretion system
- Secretion system > Type IV secretion system > Cag pathogenicity island (PAI) protein

Cross-references
- TC: 3.A.7.12.1

References
- Kutter S et al. Protein subassemblies of the Helicobacter pylori Cag type IV secretion system revealed by localization and interaction studies. J Bacteriol 190:2161-71 (2008) doi:10.1128/JB.01341-07
- Fischer W et al. Systematic mutagenesis of the Helicobacter pylori cag pathogenicity island: essential genes for CagA translocation in host cells and induction of interleukin-8. Mol Microbiol 42:1337-48 (2001) doi:10.1046/j.1365-2958.2001.02714.x
